Chlorophyll biosynthesis in Cereibacter sphaeroides (strain ATCC 17025 / ATH 2.4.3) (Rhodobacter sphaeroides)

Class: Porphyrin-containing compound metabolism

Member: Isopentenyl-diphosphate Delta-isomerase, gene idi (Rsph17025_1019), UniProt A4WRA6, EC 5.3.3.2
  isopentenyl diphosphate = dimethylallyl diphosphate [RHEA:23284]
  Cofactors: Mg(2+), Mn(2+)
  Location: Cytoplasm
  Evidence for the pathway: by sequence model
